Potato starch (JP19)
KEGG drug D05318
Also called: Starch, potato (NF)

Efficacy
  Pharmaceutic aid (vehicle)

Classification
  Therapeutic category of drugs in Japan > 7  Agents not mainly for therapeutic purpose > 71  Dispensing medicines > 711  Excipients > 7112  Starches
  Drugs listed in the Japanese Pharmacopoeia > Chemicals

Comment
  Therapeutic category: 7112
  Product: D05318<JP>
  Product (mixture): D04797<JP>

Cross-references
  CAS: 9005-25-8
  PubChem: 17398277
  J-GLOBAL: J203.726B J203.727K J203.739D J203.741F
